Hormone signaling, transport, and metabolism

Organism: Oryza sativa
Source: Plant Reactome R-OSA-2744341

Parent pathway: Metabolism and regulation
Child pathways:
- Strigolactone biosynthesis (followed by: Strigolactone signaling)
- Strigolactone signaling
- IAA biosynthesis I
- IAA biosynthesis II
- IAA biosynthesis VI (via indole-3-acetamide)
- IAA conjugate biosynthesis I
- Brassinosteroid biosynthesis II
- Trans-zeatin biosynthesis
- Cytokinins 7-N-glucoside biosynthesis
- Cytokinins 9-N-glucoside biosynthesis
- Cytokinins-O-glucoside biosynthesis
- Jasmonic acid biosynthesis
- Jasmonic acid signaling
- GA12 biosynthesis
- Gibberellin biosynthesis I (non C-3, non C-13 hydroxylation)
- Gibberellin biosynthesis II (early C-3 hydroxylation)
- Gibberellin biosynthesis III (early C-13 hydroxylation)
- ABA biosynthesis and mediated signaling
- Abscisic acid homeostasis
- Ethylene biosynthesis and signaling
- Brassinosteroid signaling
- Gibberellin signaling
- Salicylic acid signaling
- Auxin signalling
- Auxin transport

Participating genes (sub-pathways included) (461): A3A4X1, ACO1, ACS1, ACS2, ACS4, AMI1, AOC, ARF11, ARF12, ARF13, ARF14, ARF15, ARF16, ARF17, ARF18, ARF2, ARF22, ARF23, ARF24, ARF3, ARF4, ARF7, ARF9, BHLH154, BKI1, BSK1-2, BSL1, BSL2, BZIP23, BZIP46, BZR1, BZR2, BZR4, CAL1, CCD7, CCD8A, CCD8B, CM-LOX1, CM-LOX2, COI1B, COI2, CPK13, CPK5, CYP701A19, CYP701A6, CYP701A8, CYP74A1, CYP74A2, CYP74A3, CYP74A4, CYP90A3, CYP90A4, CYP90B2, CYP90D2, D14, D27, D3, D53, DLT, EIL1B, EIL2, EIN2, ERS1, ERS2, ETR3, GA20OX3, GA2OX5, GA3OX2, GATA17, GATA18, GATA19, GF14A, GF14B, GF14C, GF14D, GF14E, GF14F, GF14G, GF14H, GH3.12, GH3.3, GH3.5, GH3.6, GID1, GID2, HDAC1, HDAC2, HDAC3, HSFB2A, IAA10, IAA11, IAA13, IAA17, IAA18, IAA19, IAA2, IAA20, IAA21, IAA25, IAA27, IAA3, IAA30, IAA4, IAA5, IAA7, IAA8, IAA9, IBH1, ILL1, ILL3, ILL4, ILL5, ILL6, ILL7, ILL8, KAO, LG2, LIC, LOC4323880, LOC4327183, LOC4330775, LOC4341032, LOC9266123, LOC9266813, LOC9272621, LOC_OS01G08090, LOC_OS01G08100, LOC_OS01G12740, LOC_OS01G12750, LOC_OS01G12770.1, LOC_OS01G37800.1, LOC_OS01G45760, LOC_OS01G66100.1, LOC_OS03G60960, LOC_OS03G63970.1, LOC_OS04G25440.1, LOC_OS05G08540.1, LOC_OS05G10780, LOC_OS05G34854.1, LOC_OS05G43510, LOC_OS05G45240, LOC_OS06G35814.1, LOC_OS07G09220.1, LOC_OS07G13660, LOC_OS07G13800, LOC_Os01g09850, LOC_Os01g13520, LOC_Os01g39110, LOC_Os01g49390, LOC_Os01g50520, LOC_Os01g50530, LOC_Os01g50570, LOC_Os01g50580, LOC_Os01g61210, LOC_Os02g07630, LOC_Os02g10880, LOC_Os02g11130, LOC_Os02g11700, LOC_Os02g13330, LOC_Os02g32610, LOC_Os02g36830, LOC_Os02g52230, LOC_Os02g56580, LOC_Os03g08850, LOC_Os03g20650, LOC_Os04g08740, LOC_Os04g25380, LOC_Os04g25490, LOC_Os04g25980, LOC_Os04g47860, LOC_Os05g11130, LOC_Os06g45500, LOC_Os07g05940, LOC_Os07g13940, LOC_Os08g05820, LOC_Os08g31200, LOC_Os08g33300, LOC_Os09g23820, LOC_Os09g29930, LOC_Os09g39320, LOC_Os10g26110, LOC_Os10g36390, LOC_Os12g04000, LOC_Os12g37320, LOC_Os12g37350, LOC_Os12g44310, METK3, MPK6, MYC2, NAC068, NCED3, NCED5, NINJA2, NINJA3, NINJA4, NIT4, NPR1, NPR2, NPR3, OPR3, OPR7, ORK1, OS05G0565900, OS11G0122800, Os01g0134700, Os01g0150000, Os01g0160100, Os01g0164800, Os01g0164900, Os01g0176200, Os01g0188100, Os01g0192900, Os01g0207300, Os01g0235700, Os01g0242200, Os01g0246700, Os01g0289666, Os01g0382000, Os01g0626400, Os01g0643300, Os01g0656400, Os01g0691700, Os01g0701500, Os01g0705700, Os01g0711600, Os01g0714800, Os01g0732700, Os01g0750100, Os01g0802700, Os01g0808100, Os01g0818000, Os01g0846300, Os01g0851600, Os01g0853400, Os02g0110200, Os02g0171900, Os02g0173200, Os02g0177800, Os02g0194700, Os02g0200900, Os02g0206100, Os02g0206700, Os02g0221900, Os02g0224200, Os02g0245800, Os02g0312800, Os02g0462800, Os02g0490500, Os02g0578300, Os02g0635000, Os02g0743400, Os02g0786500, Os02g0786900, Os03g0130300, Os03g0132800, Os03g0150200, Os03g0167700, Os03g0179900, Os03g0209900, Os03g0297600, Os03g0320600, Os03g0324300, Os03g0328000, Os03g0335200, Os03g0358800, Os03g0358900, Os03g0387300, Os03g0436300, Os03g0570100, Os03g0639300, Os03g0681800, Os03g0700800, Os03g0778000, Os03g0790700, Os03g0790900, Os03g0810100, Os03g0810800, Os03g0823900, Os03g0844500, Os03g0860100, Os04g0117900, Os04g0171600, Os04g0171800, Os04g0189400, Os04g0257500, Os04g0319700, Os04g0324100, Os04g0326100, Os04g0395600, Os04g0447100, Os04g0451200, Os04g0545000, Os04g0546800, Os04g0574700, Os04g0576800, Os04g0584600, Os04g0605100, Os04g0653000, Os05g0150500, Os05g0443900, Os05g0469800, Os05g0481900, Os05g0489700, Os05g0551700, Os05g0576900, Os05g0583000, Os05g0595000, Os05g0595200, Os06g0101800, Os06g0232300, Os06g0338200, Os06g0338700, Os06g0563300, Os06g0593200, Os06g0593800, Os06g0666400, Os07g0124900, Os07g0125000, Os07g0129200, Os07g0143200, Os07g0162100, Os07g0211700, Os07g0240600, Os07g0241500, Os07g0241800, Os07g0281700, Os07g0300200, Os07g0493400, Os07g0572100, Os07g0593200, Os07g0686100, Os07g0686600, Os08g0140500, Os08g0157900, Os08g0191000, Os08g0344100, Os08g0386200, Os08g0409500, Os08g0467100, Os08g0508700, Os08g0529000, Os08g0554400, Os08g0561500, Os09g0284200, Os09g0309200, Os09g0361500, Os09g0365000, Os09g0370500, Os09g0392100, Os09g0456200, Os09g0475400, Os09g0490200, Os09g0491740, Os09g0505400, Os09g0519100, Os09g0554300, Os09g0555100, Os10g0138100, Os10g0191300, Os10g0380800, Os10g0476600, Os10g0571300, Os11g0117500, Os11g0137000, Os11g0141000, Os11g0145200, Os11g0195500, Os11g0441500, Os11g0446700, Os11g0490900, Os11g0515500, Os11g0546600, Os11g0668300, Os11g0669100, Os12g0497300, Os12g0529400, Os12g0547600, Os12g0556500, Os12g0559200, Os12g0610200, Os12g0633400, OsIPT2, OsIPT3, OsJ_13632, PDC1, PDC2, PDC3, PIL13, PIN1A, PIN1B, PIN1C, PIN1D, PIN2, PIN3A, PIN3B, PIN5C, PIN8, PIN9, PLA2-I, PLA2-III, PP2A1, PP2A2, PP2A4, PP2C30, PP2C50, PP2C53, PP2C68, PYL10, PYL5, PYL9, Q0JPS3, Q259U8, Q5JL97, Q7Y0A8, RAC5, RAC6, RH3, SAM1, SAM2, SAPK10, SAPK8, SAPK9, SLR1, SPL14, TAR1, TAR2, TDC1, TDC2, TGA2.1, TGA2.2, TGAL11, TGAL4, TIFY10A, TIFY10B, TIFY10C, TIFY11A, TIFY11C, TIFY11D, TIFY11E, TIFY11G, TIFY5, TIFY6A, TIFY6B, TIFY9, TPR1, TPR2, TPR3, TYDC, UBC5A, UBC5B, UPI0001C7C4DA, UPI0001C7D931, UPI0001C7EA56, WRKY18, WRKY24, WRKY28, WRKY45-1, WRKY62, WRKY71, WRKY76, YSL15
Oryza sativa Indica Group genes: BAK1, OsI_16145, OsI_21286, PP2A3